Methylcholanthrene
Oncorhynchus mykiss, Comparative Toxicogenomics Database, MeSH D008748

Methylcholanthrene results in increased expression of mRNA:
- CYP1A1, CYP1A3 (PMID 10860869)
